Aklaviketone (cpd09175) in ModelSEED biochemistry

formula C22H18O8, charge 0, mass 410.0; SMILES CC[C@@]1(O)CC(=O)c2c(cc3c(c2O)C(=O)c2c(O)cccc2C3=O)[C@H]1C(=O)OC; InChIKey MHAXMIHGEZOCTQ-HTAPYJJXSA-N

Synonyms: (1R,2R)-2-ethyl-2,7-dihydroxy-1-(methoxycarbonyl)-4,6,11-trioxo-1,2,3,4,6,11-hexahydrotetracen-5-olate; Methyl (1R,2R)-2-ethyl-2,5,7-trihydroxy-4,6,11-trioxo-1,2,3,4,6,11-hexahydrotetracene-1-carboxylate; methyl (1R,2R)-2-ethyl-2,5,7-trihydroxy-4,6,11-trioxo-1,2,3,4,6,11-hexahydrotetracene-1-carboxylate

KEGG C12423; MetaCyc CPD-15721; ChEBI 77994

Formed in:
- Aklanonic acid methyl ester <=> Aklaviketone (rxn04513)
- Aklavinone => 2 H+ + Aklaviketone (rxn04514, EC 1.1.1.-)
Consumed in:
- NADPH + H+ + Aklaviketone <=> NADP + Aklavinone (rxn39749, EC 1.1.1.362)